ferribactin (cpd23235) in ModelSEED biochemistry

formula C56H92N18O21, charge 2, mass 1350.0; SMILES CC(O)[C@@H]1NC(=O)[C@H](CCCN(O)C=O)NC(=O)[C@@H](NC(=O)[C@H](CCCN(O)C=O)NC(=O)[C@H](CO)NC(=O)[C@H](CCCNC(N)=[NH2+])NC(=O)[C@H](CO)NC(=O)[C@@H]2CC[NH+]=C(C(Cc3ccc(O)cc3)NC(=O)CC[C@H]([NH3+])C(=O)[O-])N2)CCCCNC(=O)[C@H](C(C)O)NC1=O; InChIKey XXKMKYGWXRCAHF-UMOUNTSTSA-P

MetaCyc CPD-12098

Formed in:
- L-Glutamate + L-Lysine + L-Arginine + 2 L-Serine + L-Tyrosine + 2 L-Threonine + L-2,4-Diaminobutyrate + 2 N5-formyl-N5-hydroxy-L-ornithine <=> 12 H2O + ferribactin (rxn21417)
- 11 ATP + L-Glutamate + L-Lysine + L-Arginine + 2 L-Serine + L-Tyrosine + 2 L-Threonine + L-2,4-Diaminobutyrate + 2 N5-formyl-N5-hydroxy-L-ornithine => H2O + 11 PPi + 11 AMP + 11 H+ + ferribactin (rxn42091)
- H2O + myristoylated pyoverdine intermediate <=> Myristic acid + ferribactin (rxn58214)
Consumed in:
- O2 + ferribactin => H2O + H+ + Pyoverdine I (rxn21420)
- NADP + O2 + ferribactin => H2O + NADPH + H+ + Pyoverdine I (rxn40919)
- O2 + ferribactin => H2O + dihydropyoverdine I (rxn57751)